Organism: Bacillus cereus (strain 03BB102)

Sub-pathway: S-adenosyl-L-methionine from L-methionine
Step 1 of 1: S-adenosylmethionine synthase, gene metK (BCA_4891), UniProt C1EW36, EC 2.5.1.6
  L-methionine + ATP + H2O = S-adenosyl-L-methionine + phosphate + diphosphate [RHEA:21080]
  Cofactors: Mg(2+), K(+)
  Location: Cytoplasm
  Function: Catalyzes the formation of S-adenosylmethionine (AdoMet) from methionine and ATP. The overall synthetic reaction is composed of two sequential steps, AdoMet formation and the subsequent tripolyphosphate hydrolysis which occurs prior to release of AdoMet from the enzyme.
  Evidence for the pathway: by sequence model

Pathway: S-adenosyl-L-methionine biosynthesis (amino-acid biosynthesis) in Bacillus cereus (strain 03BB102).
